# Marseillevirus putative nuclease
KEGG ortholog K27524
